# Pdgfd
Organism: Mus musculus
Protein name: Platelet-derived growth factor D

Receptors in cell-cell communication lists:
Pdgfrb (Platelet-derived growth factor receptor beta): listed by Baccin 2020, Cain 2020, CellChatDB v2, CellTalkDB, ConnectomeDB2025, NicheNet v1, OmniPath ligrecextra, Skelly 2018; PDGF signalling; secreted signaling; stimulation; GrowthFactor; secreted ligand; curators' verdict: correct; PMID 15207812, 7543232, 11870082, 14514732, 15207811, 23331499, 21098708, 11331881, 28267575
Pdgfra (Platelet-derived growth factor receptor alpha): listed by Baccin 2020, Cain 2020, CellTalkDB, OmniPath ligrecextra, Skelly 2018; stimulation; GrowthFactor; secreted ligand; curators' verdict: irrelevant; PMID 29410092, 32196115
Pdgfra+Pdgfrb: listed by LIANA mouse consensus